Organism: Arabidopsis thaliana
Source: PlantGSEA

Genes (40):
HAT22 AT3G45900 AT3G45260 XERICO SLY1 BAS1 RTFL8 AT2G16750 SAUR9 AT1G15670 WRKY18 GA3OX1 AT4G37240 AT1G61660 AT5G37740 AT1G28190 LBD4 GID1B CYCP3;2 SCL3 BBX18 RING AT1G05710 AT4G16447 AT5G62210
TRM13 SAUR36 AT4G40080 AT1G80850 IQD22 AT5G54980 GA20OX2 AT1G15490 AT5G48800 AT1G56020 BT4 DREB26 AT5G43180 AT4G10880 ATPK7

Down-GA-Responsive Genes 0.5h in the atGenExpress Dataset (Table S2 PubmedID:17933900)

Gene list: ZENTELLA_GA_0.5H_DN
Bioactive gibberellins (GAs) are phytohormones that regulate growth and development throughout the life cycle of plants. DELLA proteins are conserved growth repressors that modulate all aspects of GA responses. These GA-signaling repressors are nuclear localized and likely function as transcriptional regulators. Recent studies demonstrated that GA, upon binding to its receptor, derepresses its signaling pathway by binding directly to DELLA proteins and targeting them for rapid degraDation via the ubiquitin-proteasome pathway. Therefore, eluciDating the signaling events immediately downstream of DELLA is key to our understanding of how GA controls plant development. Two sets of microarray studies followed by quantitative RT-PCR analysis allowed us to identify 14 early GA-responsive genes that are also early DELLA-responsive in Arabidopsis thaliana seedlings. Chromatin immunoprecipitation provided evidence for in vivo association of DELLA with promoters of eight of these putative DELLA target genes. Expression of all 14 genes was downregulated by GA and upregulated by DELLA. Our study reveals that DELLA proteins play two important roles in GA signaling: (1) they help establish GA homeostasis by direct feedback regulation on the expression of GA biosynthetic and GA receptor genes, and (2) they promote the expression of downstream negative components that are putative transcription factors/regulators or ubiquitin E2/E3 enzymes. In addition, one of the putative DELLA targets, XERICO, promotes accumulation of abscisic acid (ABA) that antagonizes GA effects. Therefore, DELLA may restrict GA-promoted processes by modulating both GA and ABA pathways
Authors: Liming Lai and Xijin Ge
Collection: Literature
